MNXR100298: D glutamate transport in via proton symport

Reaction: PMF [side 1] + D-glutamate [side 1] = PMF [side 2] + D-glutamate [side 2]
Mass and charge balanced. Transport between compartments.
Compounds:
- PMF (MNXM01; mnx:PMF), H, charge 1, SMILES [H+]
- D-glutamate (MNXM331; chebi:29986), C5H8NO4, charge -1, SMILES [NH3+][C@H](CCC(=O)[O-])C(=O)[O-]

The same reaction in each source database:
- BiGG GLU_Dt2 (D glutamate transport in via proton symport): D-Glutamate [cytosol] + H+ [cytosol] = H+ [extracellular] + D-Glutamate [extracellular]
- ModelSEED rxn05672 (D-glutamate transport in via proton symport; GLU-Dt2): H+ [outside] + D-Glutamate [outside] = H+ [inside] + D-Glutamate [inside]
- VMH GLU_Dt2r: h [extracellular] + D-Glutamate [extracellular] => h [cytosol] + D-Glutamate [cytosol]
- VMH GLU_Dt2rpp: h [periplasm] + D-Glutamate [periplasm] => h [cytosol] + D-Glutamate [cytosol]
